Automatic matches of the figure's words to Homo sapiens gene names (unchecked): TLR2, TLR4, NOD1, NOD2, MYD88, TNF, CCL2

Caption: Pathways in CG were used in constructing the general regulatory pathway. Not all the genes shown in this pathway were up- or down-regulated across three conditions. 7 pathways were involved: Toll-like receptor signaling pathway, NOD-like receptor signaling pathway, Jak-STAT signaling pathway, MAPK signaling pathway, apoptosis, chemokine signaling pathway, and cytokine-cytokine receptor interaction.
Paper: Bioinformatics Analysis of Macrophages Exposed to Porphyromonas gingivalis: Implications in Acute vs. Chronic Infections. Wen-Han Yu, et al. PLoS One. 2010;5(12):e15613. PMC3009741, F3
Pathway figure: Bioinformatics Analysis of Macrophages Exposed to Porphyromonas gingivalis: Implications in Acute vs. Chronic Infections
